Candidate Homo sapiens genes, from OCR of the figure and alias matching: PLGLB1, PTCRA, SCGB1D4, WDTC1

Caption: In this metabolic pathway propionate is oxidized to pyruvate with succinate as byproduct. Inset box–difference in operon structure of Salmonella enterica and Escherichia coli (Inset box A) compared to Shewanella oneidensis and Vibrio cholera (Inset box B). AckA–acetate kinase; Pta–phosphotransacetylase; AcnA/B–aconitase A, aconitase B.
Paper: The PrpF protein of Shewanella oneidensis MR-1 catalyzes the isomerization of 2-methyl-cis-aconitate during the catabolism of propionate via the AcnD-dependent 2-methylcitric acid cycle. Christopher J. Rocco, et al. PLoS One. 2017;12(11):e0188130. PMC5690661, F1
Pathway figure: The PrpF protein of Shewanella oneidensis MR-1 catalyzes the isomerization of 2-methyl-cis-aconitate during the catabolism of propionate via the AcnD-dependent 2-methylcitric acid cycle
